Pathway figure: Kinetochore PP2A-B56 and PP1 promote the stability of microtubule attachments and efficient Spindle Assembly Checkpoint silencing in animal cells
Paper: Phosphatases in Mitosis: Roles and Regulation. Margarida Moura, et al. Biomolecules. 2019 Feb;9(2):55. PMC6406801, Figure 6
Automatic matches of the figure's words to Homo sapiens gene names (unchecked): SPC24, NUF2, SPC25, KNL1, BUB3, BUB1, PLK1, CDK1, NDC80, MIS12

Caption: Kinetochore PP2A-B56 and PP1 promote the stability of microtubule attachments and efficient Spindle Assembly Checkpoint silencing in animal cells. (A,B) In the absence of microtubules, MPS1 kinase efficiently accumulates at kinetochores through direct binding to the NDC80 complex. This enables MPS1 trans-autoactivation and instates SAC signaling. MPS1 phosphorylates several MELT motifs on KNL1, generating docking sites for the hierarchical recruitment of SAC proteins required for MCC assembly. This also enables the recruitment of PP2A-B56γ to kinetochores, following PLK1-mediated phosphorylation of BUBR1 KARD motif. PP2A-B56γ bound to BUBR1 has critical roles in allowing the initial binding of microtubules to NDC80 and in establishing SAC responsiveness. The activity of PP2A-B56γ-BUBR1 antagonizes microtubule-destabilizing phosphorylations on the NDC80 N-terminal tail. These phosphorylations are catalyzed by centromeric Aurora B and predominate at tensionless kinetochores to enable the correction of erroneous attachments. Dephosphorylation of the NDC80 N-terminal tail by PP2A-B56-BUBR1 provides NDC80 an opportunity to bind microtubules. (C,D) As microtubules occupancy increases, kinetochore tension or alterations on the kinetochore architecture place outer-kinetochore proteins further apart from the Aurora B zone of influence. This renders PP2A-B56γ-BUBR1 activity largely unopposed, which ultimately results in complete dephosphorylation of NDC80 and in the formation of stable end-on attachments. At this point, several pools of PP1γ accumulate at the kinetochore to preserve the stability of bioriented attachments and promote prompt SAC silencing. The recruitment of PP1γ is mediated in part by its interaction with PP1-binding motifs on the KNL1 N-terminus. PP1γ-KNL1 dephosphorylates phospho-MELTs, causing the dissociation of SAC proteins from kinetochores and consequently ceasing MCC assembly. Binding of PP1γ to KNL1 is limited at unattached or tensionless kinetochores due to Aurora B-mediated phosphorylation of both PP1-docking motifs, which significantly represses their ability to interact with the phosphatase. These phosphorylations are counteracted by the activity of PP2A-B56γ bound to BUBR1. Thus, as end-on attachments are established, the KNL1 N-terminus becomes inaccessible to Aurora B and PP2A-B56γ ensures efficient recruitment of PP1γ. Increasing levels of PP1γ-KNL1 further suppress Aurora B activity at kinetochores, hence enhancing the stability of microtubule attachments. PP1γ-KNL1 is also proposed to directly antagonize the activating T-loop autophosphorylation of Aurora B, which likely favors the recruitment of the SKA complex to dephosphorylated NDC80. The SKA complex directly binds PP1γ through its SKA1 subunit and independently of KNL1, thus representing an additional pathway to deliver PP1γ to kinetochores of bioriented chromosomes. Importantly, because MPS1 and microtubules have partially overlapping binding surfaces on the NDC80 complex, the formation of stable end-on attachments imposes a substantial reduction in the amount of MPS1 at kinetochores. Residual MPS1 molecules remaining on bioriented kinetochores are dephosphorylated and inactivated by PP1. These mechanisms concur to efficiently avert SAC function at the top of the signaling cascade.
